Biosynthetic pathway to validamycin A
Biosynthesis and Metabolic Engineering of Pseudo-oligosaccharides. Abdullah R. Alanzi, et al. Emerg Top Life Sci. 2018;2(3):405-417. PMC6483399, F5

The biosynthetic pathway to validamycin A is highly similar to that to trehalose. (A) Biosynthetic pathway to trehalose. NT, nucleotidyltransferase. OtsA, a trehalose 6-phosphate synthase. OtsB, a trehalose 6-phosphate phosphatase. (B) Biosynthetic pathway to validamycin A. VldB, a cyclitol nucleotidyltransferase. VldE, a pseudoglycosyltransferase similar to OtsA. VldH, a phosphatase similar to OtsB. ValG or VldK, a glycosyltransferase.
